Events in order:
1. Molecular initiating event: Deposition of Energy [molecular level]
2. Key event: Increase, DNA damage [molecular level]
3. Key event: Altered, Meiotic chromosome dynamics [cellular level]
4. Key event: Increase, Pollen abnormal [organ level]
5. Adverse outcome: Decrease, Reproduction [individual level]
6. Adverse outcome: Decreased, Population trajectory [population level]

Causal links:
- Deposition of Energy -> Increase, DNA damage (adjacent, evidence high, quantitative understanding high)
- Increase, DNA damage -> Altered, Meiotic chromosome dynamics (adjacent, evidence high, quantitative understanding moderate)
- Altered, Meiotic chromosome dynamics -> Increase, Pollen abnormal (adjacent, evidence high, quantitative understanding moderate)
- Increase, Pollen abnormal -> Decrease, Reproduction (adjacent, evidence high, quantitative understanding high)
- Decrease, Reproduction -> Decreased, Population trajectory (adjacent, evidence high, quantitative understanding high)

Name: Deposition of ionising energy leads to population decline via pollen abnormal
Adverse outcome pathway 435, AOP-Wiki

Evidence for chemical initiation (Deposition of Energy):
It is well documented that ionizing radiation( (eg. X-rays, gamma, photons, alpha, beta, neutrons, heavy ions) leads to energy deposition on the atoms and molecules of the substrate. Many studies, have demonstrated that the type of radiation and distance from source has an impact on the pattern of energy deposition (Alloni, et al. 2014). High linear energy transfer (LET) radiation has been associated with higher-energy deposits (Liamsuwan et al., 2014) that are more densely-packed and cause more complex effects within the particle track (Hada and Georgakilas, 2008; Okayasu, 2012ab; Lorat et al., 2015; Nikitaki et al., 2016) in comparison to low LET radiation. Parameters such as mean lineal energy, dose mean lineal energy, frequency mean specific energy and dose mean specific energy can impact track structure of the traversed energy into a medium (Friedland et al., 2017). The detection of energy deposition by ionizing radiation can be demonstrated with the use of fluorescent nuclear track detectors (FNTDs). FNTDs used in conjunction with fluorescent microscopy, are able to visualize radiation tracks produced by ionizing radiation (Niklas et al., 2013; Kodaira et al., 2015; Sawakuchi and Akselrod, 2016). In addition, these FNTD chips can quantify the LET of primary and secondary radiation tracks up to 0.47 keV/um (Sawakuchi and Akselrod, 2016). This co-visualization of the radiation tracks and the cell markers enable the mapping of the radiation trajectory to specific cellular compartments, and the identification of accrued damage (Niklas et al., 2013; Kodaira et al., 2015). There are no known chemical initiators or prototypes that can mimic the MIE.